Left side:
- hexacosanoyl-CoA [hexacosanoyl-CoA(4−)]: CHEBI:64868; formula C47H82N7O17P3S, charge -4; SMILES CCCCCCCCCCCCCCCCCCCCCCCCCC(=O)SCCNC(=O)CCNC(=O)[C@H](O)C(C)(C)COP(=O)([O-])OP(=O)([O-])OC[C@H]1O[C@@H](n2cnc3c(N)ncnc32)[C@H](O)[C@@H]1OP(=O)([O-])[O-]
- O2 [dioxygen]: CHEBI:15379; formula O2, charge 0; SMILES O=O
Right side:
- (2E)-hexacosenoyl-CoA [trans-2-hexacosenoyl-CoA(4−)]: CHEBI:74281; formula C47H80N7O17P3S, charge -4; SMILES CCCCCCCCCCCCCCCCCCCCCCC/C=C/C(=O)SCCNC(=O)CCNC(=O)[C@H](O)C(C)(C)COP(=O)([O-])OP(=O)([O-])OC[C@H]1O[C@@H](n2cnc3c(N)ncnc32)[C@H](O)[C@@H]1OP(=O)([O-])[O-]
- H2O2 [hydrogen peroxide]: CHEBI:16240; formula H2O2, charge 0; SMILES OO
Reaction SMILES (left to right): CCCCCCCCCCCCCCCCCCCCCCCCCC(=O)SCCNC(=O)CCNC(=O)[C@H](O)C(C)(C)COP(=O)([O-])OP(=O)([O-])OC[C@H]1O[C@@H](N2C=NC3=C2N=CN=C3N)[C@H](O)[C@@H]1OP(=O)([O-])[O-].O=O>>CCCCCCCCCCCCCCCCCCCCCCC/C=C/C(=O)SCCNC(=O)CCNC(=O)[C@H](O)C(C)(C)COP(=O)([O-])OP(=O)([O-])OC[C@H]1O[C@@H](N2C=NC3=C2N=CN=C3N)[C@H](O)[C@@H]1OP(=O)([O-])[O-].[H]OO[H]
Status: approved, chemically balanced.

Enzymes curated in Swiss-Prot (7 proteins, 7 organisms):
- Homo sapiens (Human): ACOX1, Peroxisomal acyl-coenzyme A oxidase 1 (Q15067; physiological direction left-to-right; experimental; PMID:17458872)
- Bos taurus (Bovine): ACOX1, Peroxisomal acyl-coenzyme A oxidase 1 (Q3SZP5; physiological direction left-to-right; by similarity)
- Cavia porcellus (Guinea pig): ACOX1, Peroxisomal acyl-coenzyme A oxidase 1 (Q9Z1N0; physiological direction left-to-right; by similarity)
- Mus musculus (Mouse): Acox1, Peroxisomal acyl-coenzyme A oxidase 1 (Q9R0H0; physiological direction left-to-right; by similarity)
- Phascolarctos cinereus (Koala): ACOX1, Peroxisomal acyl-coenzyme A oxidase 1 (Q8HYL8; physiological direction left-to-right; by similarity)
- Pongo abelii (Sumatran orangutan) (Pongo pygmaeus abelii): ACOX1, Peroxisomal acyl-coenzyme A oxidase 1 (Q5RC19; physiological direction left-to-right; by similarity)
- Rattus norvegicus (Rat): Acox1, Peroxisomal acyl-coenzyme A oxidase 1 (P07872; physiological direction left-to-right; by similarity)

Literature: PMID:17458872

These participants make up RHEA:78631: hexacosanoyl-CoA + O2 = (2E)-hexacosenoyl-CoA + H2O2
Gene Ontology function: GO:0044535 very-long-chain fatty acyl-CoA oxidase activity
Cross-references: Reactome R-HSA-390256.3
Specific form of: a very-long-chain 2,3-saturated fatty acyl-CoA + O2 = a very-long-chain (2E)-enoyl-CoA + H2O2 (RHEA:78847)
